fluensulfone
Mus musculus, Comparative Toxicogenomics Database, MeSH C571996

Interactions in context:
- CYP2F2 protein results in increased metabolism of fluensulfone (PMID 27605420)
- CYP2F2 protein results in increased susceptibility to fluensulfone (PMID 27605420)

Effects on cell and tissue processes:
- [CYP2F2 protein results in increased metabolism of fluensulfone] which results in increased cell population proliferation, in Lung (PMID 27605420)
- [CYP2F2 protein results in increased susceptibility to fluensulfone] which results in increased cell population proliferation, in Lung (PMID 27605420)
